# Breast cancer
KEGG disease H00031
Category: Cancer

Breast cancer is the leading cause of cancer death among women worldwide. The vast majority of breast cancers are carcinomas that originate from cells lining the milk-forming ducts of the mammary gland. The molecular subtypes of breast cancer, which are based on the presence or absence of hormone receptors (estrogen and progesterone subtypes) and human epidermal growth factor receptor-2 (HER2), include: hormone receptor positive and HER2 negative (luminal A subtype), hormone receptor positive and HER2 positive (luminal B subtype), hormone receptor negative and HER2 positive (HER2 positive), and hormone receptor negative and HER2 negative (basal-like or triple-negative breast cancers (TNBCs)). Hormone receptor positive breast cancers are largely driven by the estrogen/ER pathway. In HER2 positive breast tumours, HER2 activates the PI3K/AKT and the RAS/RAF/MAPK pathways, and stimulate cell growth, survival and differentiation. In patients suffering from TNBC, the deregulation of various signalling pathways (Notch, Wnt/beta-catenin, and EGFR) have been confirmed.

Genes:
  BRCA1 (germline mutation, hypermethylation) (BRCA1 DNA repair associated)
  BRCA2 (BRCA2 DNA repair associated)
  BARD1 (BRCA1 associated RING domain 1)
  BRIP1 (BRCA1 interacting DNA helicase 1)
  PALB2 (partner and localizer of BRCA2)
  RAD51 (RAD51 recombinase)
  RAD54L (RAD54 like)
  XRCC3 (X-ray repair cross complementing 3)
  ERBB2/HER2 (overexpression) (erb-b2 receptor tyrosine kinase 2)
  ESR1/ER1 (estrogen receptor 1)
  PGR (progesterone receptor)
  GATA3 (GATA binding protein 3)
  PIK3CA (phosphatidylinositol-4,5-bisphosphate 3-kinase catalytic subunit alpha)
  TP53 (tumor protein p53)
  PPM1D (protein phosphatase, Mg2+/Mn2+ dependent 1D)
  RB1CC1 (RB1 inducible coiled-coil 1)
  HMMR (hyaluronan mediated motility receptor)
  NQO2 (N-ribosyldihydronicotinamide:quinone dehydrogenase 2)
  SLC22A18 (solute carrier family 67 member 1)
  PTEN (phosphatase and tensin homolog)
  EGFR (overexpression) (epidermal growth factor receptor)
  KIT (overexpression) (KIT proto-oncogene, receptor tyrosine kinase)
  NOTCH1 (overexpression) (notch receptor 1)
  NOTCH4 (overexpression) (notch receptor 4)
  FZD7 (overexpression) (frizzled class receptor 7)
  LRP6 (overexpression) (LDL receptor related protein 6)
  FGFR1 (amplification) (fibroblast growth factor receptor 1)
  CCND1 (amplification) (cyclin D1)

Pathways:
  Homologous recombination (hsa03440)
  Fanconi anemia pathway (hsa03460)
  PI3K-Akt signaling pathway (hsa04151)

Networks:
  Breast cancer (nt06270)
  Double-strand break repair (nt06506)
  Interstrand crosslink repair (nt06508)
  PI3K signaling (nt06530)

Drugs:
  Fluoxymesterone
  Methyltestosterone
  Testosterone enanthate
  Cyclophosphamide
  Thiotepa
  Methotrexate sodium
  Gemcitabine hydrochloride
  Capecitabine
  Vinblastine sulfate
  Paclitaxel
  Docetaxel
  Docetaxel
  Doxorubicin hydrochloride
  Epirubicin hydrochloride
  Ixabepilone
  Palbociclib (HR positive, HER2 negative)
  Ribociclib succinate (HR positive, HER2 negative)
  Abemaciclib (HR positive, HER2 negative)
  Everolimus (HR positive, HER2 negative)
  Lapatinib ditosylate (HER2 overexpressing)
  Neratinib maleate (HER2 positive)
  Tucatinib (HER2 positive)
  Alpelisib (HR positive, HER2 negative, PIK3CA mutated)
  Inavolisib (endocrine-resistant, PIK3CA mutated, HR positive, HER2 negative)
  Capivasertib (HR positive, HER2 negative, PIK3CA/AKT1/PTEN mutated)
  Trastuzumab (ER/ PR negative)
  Trastuzumab and hyaluronidase (HER2 overexpressing or ER/PR negative)
  Pertuzumab (HER2 positive)
  Trastuzumab emtansine (HER2 positive)
  Trastuzumab deruxtecan (HER2 low)
  Margetuximab (HER2 positive)
  Pembrolizumab (triple negative, PD-L1 expressed)
  Pembrolizumab and berahyaluronidase alfa (triple negative, express PD-L1)
  Sacituzumab govitecan (triple negative)
  Datopotamab deruxtecan (HR positive, HER2 negative)
  Pertuzumab, trastuzumab and hyaluronidase
  Olaparib (BRCA mutated, HER2 negative)
  Talazoparib tosylate (BRCA mutated, HER2 negative)
  Eribulin mesylate
  Goserelin acetate
  Tamoxifen citrate (ER positive)
  Toremifene citrate (ER positive)
  Fulvestrant (HR positive, HER2 negative)
  Elacestrant hydrochloride (ER positive, HER2 negative, ESR1 mutated)
  Camizestrant (detection of ESR1 mutation, HR positive, HER2 negative)
  Anastrozole (HR positive or HR unknown)
  Letrozole (HR positive)
  Exemestane (ER positive)
  Estrogens, esterified
  Gedatolisib (HR negative, HER2 negative, without a PIK3CA mutation detected)
  Letrozole and ribociclib (HR positive, HER2 negative)
  Imlunestrant tosylate (ER positive, HER2 negative, ESR1 mutated)
  Vepdegestrant (ER positive, HER2 negative, ESR1 mutated)

Disease pathway maps:
  Breast cancer (hsa05224)

Classification:
  Human diseases in ICD-11 classification > 02 Neoplasms > Malignant neoplasms, except primary neoplasms of lymphoid, haematopoietic, central nervous system or related tissues > Malignant neoplasms, stated or presumed to be primary, of specified sites, except of lymphoid, haematopoietic, central nervous system or related tissues > Malignant neoplasms of breast > 2C61  Invasive carcinoma of breast
  Pathway-based classification of diseases > Replication, repair and transcription > nt06506  Double-strand break repair
  Pathway-based classification of diseases > Replication, repair and transcription > nt06508  Interstrand crosslink repair
  Pathway-based classification of diseases > Signal transduction > nt06526  MAPK signaling
  Pathway-based classification of diseases > Signal transduction > nt06530  PI3K signaling
  Tumor markers [br08442.html]
  Cancer-associated carbohydrates [br08441.html]

Cross-references:
  ICD-11: 2C61
  MeSH: D001943
  OMIM: 114480

References:
  Zhao W et al. BRCA1-BARD1 promotes RAD51-mediated homologous DNA pairing. Nature 550:360-365 (2017) PMID:28976962 [BRCA1, BARD1, RAD51]
  Thai TH et al. Mutations in the BRCA1-associated RING domain (BARD1) gene in primary breast, ovarian and uterine cancers. Hum Mol Genet 7:195-202 (1998) PMID:9425226 [BARD1]
  Weber-Lassalle N et al. BRIP1 loss-of-function mutations confer high risk for familial ovarian cancer, but not familial breast cancer. Breast Cancer Res 20:7 (2018) PMID:29368626 [BRIP1]
  Catucci I et al. PALB2 sequencing in Italian familial breast cancer cases reveals a high-risk mutation recurrent in the province of Bergamo. Genet Med 16:688-94 (2014) PMID:24556926 [PALB2]
  Matsuda M et al. Mutations in the RAD54 recombination gene in primary cancers. Oncogene 18:3427-30 (1999) PMID:10362365 [RAD54L]
  Kuschel B et al. Variants in DNA double-strand break repair genes and breast cancer susceptibility. Hum Mol Genet 11:1399-407 (2002) PMID:12023982 [XRCC3]
  Ingvarsson S. Molecular genetics of breast cancer progression. Semin Cancer Biol 9:277-88 (1999) PMID:10448115 [MYC, BRCA1, BRCA2, TP53, ERBB2]
  Lei JT et al. ESR1 alterations and metastasis in estrogen receptor positive breast cancer. J Cancer Metastasis Treat 5:38 (2019) PMID:31106278 [ESR1, PIK3CA]
  Ghali RM et al. Progesterone Receptor (PGR) Gene Variants Associated with Breast Cancer and Associated Features: a Case-Control Study. Pathol Oncol Res 26:141-147 (2020) PMID:29302853 [PGR]
  Comprehensive molecular portraits of human breast tumours. Nature 490:61-70 (2012) PMID:23000897 [TP53, PIK3CA, GATA3]
  Chano T et al. RB1CC1 together with RB1 and p53 predicts long-term survival in Japanese breast cancer patients. PLoS One 5:e15737 (2010) PMID:21203526 [RB1CC1, TP53]
  He Z et al. Hyaluronan Mediated Motility Receptor () Encodes an Evolutionarily Conserved Homeostasis, Mitosis, and Meiosis Regulator Rather than a Hyaluronan Receptor. Cells 9:E819 (2020) PMID:32231069 [HMMR]
  Yu KD et al. Functional polymorphisms, altered gene expression and genetic association link NRH:quinone oxidoreductase 2 to breast cancer with wild-type p53. Hum Mol Genet 18:2502-17 (2009) PMID:19351655 [NQO2]
  Ruark E et al. Mosaic PPM1D mutations are associated with predisposition to breast and ovarian cancer. Nature 493:406-10 (2013) PMID:23242139 [PPM1D]
  Schwienbacher C et al. Transcriptional map of 170-kb region at chromosome 11p15.5: identification and mutational analysis of the BWR1A gene reveals the presence of mutations in tumor  samples. Proc Natl Acad Sci U S A 95:3873-8 (1998) PMID:9520460 [SLC22A18]
  Dai X et al. Cancer Hallmarks, Biomarkers and Breast Cancer Molecular Subtypes. J Cancer 7:1281-94 (2016) doi:10.7150/jca.13141
  Zhang MH et al. Estrogen receptor-positive breast cancer molecular signatures and therapeutic potentials (Review). Biomed Rep 2:41-52 (2014) doi:10.3892/br.2013.187
  Schneider BP et al. Triple-negative breast cancer: risk factors to potential targets. Clin Cancer Res 14:8010-8 (2008) doi:10.1158/1078-0432.CCR-08-1208
  King TD et al. The Wnt/beta-catenin signaling pathway: a potential therapeutic target in the treatment of triple negative breast cancer. J Cell Biochem 113:13-8 (2012) doi:10.1002/jcb.23350
  Jamdade VS et al. Therapeutic targets of triple-negative breast cancer: a review. Br J Pharmacol 172:4228-37 (2015) PMID:26040571 [EGFR, NOTCH1, NOTCH4, FZD7, LRP6]
